LAMB1 (laminin, beta 1)
Signalling relations curated in SPIKE. Organism: Homo sapiens.

- Interacts with: PDIA3 (IP) [PMID 17170699]; WWOX (IP) [PMID 16713569]; SPRY2 (IP) [PMID 16713569]; TGFB1 (Y2H) [PMID 20936779]; TP53BP2 (IP) [PMID 16713569]; GFI1B (IP) [PMID 16713569]; COL6A1 (IP) [PMID 16713569]; TARDBP (IP) [PMID 16713569]; RREB1 (IP) [PMID 16713569]; ATXN7L2 (IP) [PMID 16713569]; GLI2 (IP) [PMID 16713569]